Pathway figure: Autophagy and skin wound healing
Paper: Autophagy and skin wound healing. Haiyue Ren, et al. Burns Trauma. 2022;10:tkac003. PMC8847901, F1
Possible Homo sapiens genes, matched automatically to the figure's text: BNIP3, MTOR, ATG13, ATG101, ATG14, ATG12, ATG10, ATG5, ATG7, FOXO3, ATG3
Possible Mus musculus genes, matched automatically to the figure's text: Bnip3, Mtor, Atg13, Atg101, Atg14, Atg12, Atg10, Atg5, Atg7, Foxo3, Atg3

Caption: Autophagy processes and regulation. ULK1 complex (a) regulates autophagy initiation. PI3KC3 complex (b) primarily mediates autophagosome nucleation and the recruitment of other autophagy-related proteins to autophagosome membranes. Atg12 UBL system (c) and LC3-PE UBL system (d) are involved the elongation and maturation of autophagosome membranes. Many signaling molecules, including mTOR, BECN1, AMPK, MAPK and p38, regulate autophagy, with mTOR playing a central role in various signaling events and the PI3K/AKT/mTORC1 pathway inhibiting autophagy. Conversely, AMPK and p38 upregulate autophagy by inhibiting mTOR. The mTOR-independent pathway primarily includes the Bcl-2/BECN1 pathway, which negatively regulates autophagy; however, JNK and BNIP3 disrupt the Bcl-2–BECN1 interaction, thereby initiating autophagy. mTOR Mammalian target of rapamycin, BECN1 beclin-1, MAPK mitogen-activated protein kinase, PI3K phosphatidylinositol 3-kinase, AKT/PBK protein kinase B, ERK extracellular signal-regulated kinase, JNK c-Jun N-terminal kinase, mTOR mammalian target of rapamycin, AMPK AMP-activated protein kinase, FOXO3 Forkhead box O3, Atg autophagy-related genes, Bcl-2 B-cell lymphoma-2, BNIP3 BCL2/adenovirus E1B 19-kDa-interacting protein 3, ULK1 Unc-51-like autophagy-activating kinase 1, PI3KC3 phosphatidylinositol 3-kinase catalytic subunit type 3, UBL ubiquitin-like, PE phosphatidylethanolamine
